Reaction: H+ + 2,4-Dichlorophenoxyacetate + 2 e- <-> Cl- + 4-Chlorophenoxyacetate (SABIO-RK)